Organism: Homo sapiens
Source: DGIdb, category

Members (2457):
113, A1CF, A2M, A2ML1, A4GNT, AANAT, AARS1, AARS2, AASDH, AASS, ABAT, ABCB1, ABCB4, ABHD1, ABHD10, ABHD12, ABHD2, ABHD3, ABHD5, ACAA1, ACACA, ACACB, ACAD10, ACAD11, ACAD8, ACADL, ACADM, ACADS, ACADSB, ACADVL, ACAT1, ACAT2, ACBD3, ACE, ACE2, ACLY, ACO1, ACO2, ACOT1, ACOT13, ACOT2, ACOT4, ACOT7, ACOT7L, ACOT8, ACOT9, ACOX1, ACOX2, ACOX3, ACP1
ACP2, ACP3, ACP4, ACP5, ACR, ACSF3, ACSL4, ACSL6, ACSM1, ACSM2A, ACSS1, ACSS2, ACVR1, ACVR1B, ACVR2B, ACVRL1, ACY1, ACYP1, ADA, ADA2, ADAM10, ADAM17, ADAMTS10, ADAMTS12, ADAMTS13, ADAMTS14, ADAMTS15, ADAMTS2, ADAMTS4, ADAMTS5, ADAMTS6, ADAMTS7, ADAMTS8, ADAR, ADARB1, ADARB2, ADAT3, ADCY1, ADCY10, ADCY2, ADCY3, ADCY4, ADCY5, ADCY6, ADCY7, ADCY8, ADCY9, ADH1B, ADH1C, ADH4
ADH5, ADH7, ADI1, ADK, ADPRH, ADPRS, ADRM1, ADSL, ADSS1, ADSS2, AFG3L2, AGA, AGBL1, AGBL5, AGK, AGL, AGMO, AGPAT1, AGPAT2, AGPS, AGT, AGXT, AHCY, AHR, AICDA, AIP, AK1, AK2, AK4, AK5, AK6, AK7, AKAP7, AKR1A1, AKR1B1, AKR1B10, AKR1B15, AKR1C1, AKR1C2, AKR1C3, AKR1C4, AKR1D1, AKR7A2, AKR7L, AKT1, AKT2, AKT3, AKTIP, ALAD, ALAS1
ALAS2, ALDH18A1, ALDH1A1, ALDH1A2, ALDH1A3, ALDH1B1, ALDH2, ALDH3A1, ALDH3A2, ALDH4A1, ALDH5A1, ALDH6A1, ALDH7A1, ALDH8A1, ALDH9A1, ALDOA, ALDOB, ALDOC, ALG1, ALG11, ALG12, ALG13, ALG2, ALG3, ALG6, ALG8, ALG9, ALKBH1, ALKBH8, ALLC, ALOX12, ALOX12B, ALOX15, ALOXE3, ALPG, ALPI, ALPK3, ALPL, ALPP, AMACR, AMD1, AMDHD2, AMHR2, AMPD1, AMPD2, AMPD3, AMT, ANAPC11, ANKIB1, ANKRD27
ANPEP, AOAH, APBB1, APEH, APOA1, APOBEC1, APOBEC2, APOBEC3A, APOBEC3B, APOBEC3C, APOBEC3D, APOBEC3F, APOBEC3G, APOBEC3H, APOBEC4, APOC2, APOC3, APOD, APRT, APTX, AREL1, ARG1, ARHGAP1, ARHGAP12, ARHGAP27, ARIH1, ARIH2, ARMC5, ARPP21, ARSA, ARSB, ARSG, ART5, ASAH1, ASAH2, ASL, ASMT, ASNS, ASPA, ASPH, ASS1, ASXL2, ATAT1, ATCAY, ATE1, ATG10, ATG12, ATG3, ATG4A, ATG4B
ATG4C, ATG4D, ATG5, ATG7, ATIC, ATM, ATP10A, ATP1A1, ATP1A2, ATP1A3, ATP1A4, ATP1B1, ATP1B2, ATP1B3, ATP2A1, ATP2A2, ATP2A3, ATP2B1, ATP2B2, ATP2B3, ATP2B4, ATP2C1, ATP2C2, ATP4A, ATP4B, ATP5IF1, ATP6AP1, ATP6V0A1, ATP6V0A2, ATP6V0A4, ATP6V0B, ATP6V0C, ATP6V0D1, ATP6V0E1, ATP6V1A, ATP6V1B1, ATP6V1B2, ATP6V1C1, ATP6V1C2, ATP6V1D, ATP6V1E1, ATP6V1F, ATP6V1G1, ATP6V1G2, ATP6V1G3, ATP6V1H, ATP7A, ATP7B, ATP8A2, ATP8B1
ATPAF1, ATPAF2, ATR, ATRX, ATXN3, ATXN3L, AUH, AURKB, AURKC, AWAT1, AWAT2, AXL, AZIN1, AZIN2, B3GALNT1, B3GALNT2, B3GALT1, B3GALT2, B3GALT4, B3GALT6, B3GAT1, B3GAT3, B3GNT2, B3GNT3, B3GNT4, B3GNT5, B3GNT6, B4GALNT1, B4GALT1, B4GALT2, B4GALT3, B4GALT4, B4GALT5, B4GALT6, B4GALT7, B4GAT1, BAAT, BAP1, BAZ1B, BAZ2A, BCAT1, BCDIN3D, BCHE, BCKDHA, BCKDHB, BCKDK, BCO1, BCO2, BDH1, BHMT
BIRC3, BIRC6, BLK, BLM, BLMH, BLVRA, BLVRB, BMP1, BMPR1B, BPGM, BPHL, BPNT2, BRCA1, BRCC3, BRIP1, BTD, BUB1B, C10orf90, C1QL3, C2, C3AR1, C5, C5AR1, CA2, CA5A, CABLES1, CABLES2, CAD, CALM1, CALM2, CALM3, CALML5, CAMK1, CAMK1D, CAMK1G, CAMK2B, CAMK2D, CAMK2G, CAMK4, CANT1, CAPN1, CAPN10, CAPN12, CAPN13, CAPN2, CAPN3, CAPN5, CARM1, CARS1, CARS2
CASK, CASP1, CASP10, CASP14, CASP4, CASP5, CASP6, CASP7, CASP8, CASP9, CAT, CBFA2T2, CBFA2T3, CBL, CBLB, CBLC, CBR3, CBS, CCK, CCKAR, CCL14, CCL5, CCL7, CD247, CDA, CDC14A, CDC26, CDC34, CDC73, CDIPT, CDK10, CDK12, CDK13, CDK5, CDK9, CDKAL1, CDKL5, CDKN3, CDS1, CDS2, CERS1, CERS3, CES1, CES2, CES4A, CES5A, CFB, CFD, CFI, CFP
CH25H, CHAT, CHCHD2, CHD2, CHD4, CHD5, CHD6, CHD7, CHD8, CHEK2, CHIT1, CHKA, CHKB, CHMP1A, CHMP1B, CHMP2A, CHMP2B, CHMP3, CHMP4A, CHMP4B, CHMP4C, CHMP5, CHMP6, CHST1, CHST11, CHST14, CHST2, CHST3, CHST4, CHST6, CHST7, CHST8, CHSY1, CHUK, CIITA, CILK1, CIT, CKB, CKM, CLC, CLOCK, CLP1, CLPB, CLPP, CLPS, CMA1, CMAHP, CMAS, CMPK1, CMPK2
CNR1, COASY, COG2, COLGALT1, COLQ, COP1, COQ2, COQ3, COQ4, COQ7, COQ8A, COQ8B, CORIN, COTL1, COX11, COX4I1, COX4I2, COX5A, COX5B, COX6A1, COX6A2, COX6B1, COX6C, COX8A, CP, CPA1, CPA5, CPA6, CPB2, CPD, CPN1, CPOX, CPS1, CPT1A, CPT1B, CPT1C, CPZ, CRAT, CREBBP, CRLS1, CRPPA, CRYBA1, CRYBA2, CRYBA4, CRYBB1, CRYBB2, CRYBB3, CRYGA, CRYGB, CRYGD
CRYGS, CRYL1, CRYM, CRYZ, CS, CSAD, CSGALNACT1, CSNK1D, CSNK2A1, CSNK2A2, CSNK2B, CST3, CTC1, CTDP1, CTH, CTPS1, CTPS2, CTR9, CTRB1, CTRC, CTRL, CTSA, CTSB, CTSC, CTSD, CTSE, CTSF, CTSK, CTSO, CUL1, CUL2, CUL3, CUL4A, CUL4B, CUL5, CWC27, CYB5R3, CYLD, CYP11A1, CYP11B1, CYP11B2, CYP17A1, CYP19A1, CYP1A1, CYP1A2, CYP1B1, CYP20A1, CYP21A2, CYP24A1, CYP26A1
CYP26C1, CYP27A1, CYP27B1, CYP27C1, CYP2A13, CYP2A6, CYP2A7, CYP2B6, CYP2C18, CYP2C19, CYP2C8, CYP2C9, CYP2D6, CYP2D7, CYP2E1, CYP2F1, CYP2J2, CYP2R1, CYP2S1, CYP2U1, CYP2W1, CYP39A1, CYP3A4, CYP3A43, CYP3A5, CYP3A7, CYP46A1, CYP4A11, CYP4A22, CYP4B1, CYP4F11, CYP4F12, CYP4F2, CYP4F22, CYP4F3, CYP4F8, CYP4V2, CYP4X1, CYP4Z1, CYP51A1, CYP7A1, CYP7B1, CYP8B1, D2HGDH, DAD1, DAGLA, DAO, DARS1, DARS2, DBH
DBR1, DBT, DCK, DCP1A, DCP1B, DCPS, DCTD, DCUN1D2, DCXR, DDAH1, DDAH2, DDHD2, DDOST, DDT, DDX11, DDX3X, DDX3Y, DDX41, DDX50, DDX59, DDX6, DECR1, DECR2, DEGS2, DGAT1, DGAT2, DGKD, DGKE, DGKG, DGKH, DGKI, DGKK, DGUOK, DHCR24, DHCR7, DHDDS, DHDH, DHFR, DHFR2, DHRS1, DHRS12, DHRS2, DHRS7, DHTKD1, DHX9, DICER1, DIO2, DIO3, DLAT, DLD
DMGDH, DMPK, DNA2, DNAJC24, DNAJC6, DNASE1, DNM1, DNM1L, DNM2, DNMT1, DNMT3A, DNMT3B, DNTT, DOLK, DPAGT1, DPEP1, DPEP2, DPH1, DPM1, DPM2, DPM3, DPP10, DPP6, DPP7, DPYD, DPYS, DSE, DSTYK, DTD1, DTD2, DUOX2, DUOXA1, DUSP6, DUT, DXO, DYNLL1, DYRK1A, DYRK1B, DYRK4, DZIP3, EARS2, EBAG9, EBP, ECE1, ECE2, ECEL1, ECH1, ECHS1, ECI1, ECI2
EDDM3A, EDDM3B, EEF1AKMT4, EEF1AKMT4-ECE2, EGLN1, EGLN2, EHHADH, EHMT1, EIF2AK3, EIF2AK4, EIF4A3, EIF5B, ELAC2, ELANE, ELOB, ELOC, ELOVL1, ELOVL2, ELOVL3, ELOVL4, ELOVL5, ELOVL6, ELOVL7, ENGASE, ENO1, ENO3, ENOPH1, ENOSF1, ENPP1, ENTPD1, ENTPD2, ENTPD4, ENTREP3, EOGT, EP300, EPHA3, EPHB2, EPHB4, EPHX1, EPHX2, EPM2A, EPRS1, EPX, ERBB3, ERCC2, ERCC3, ERN1, ERN2, ERO1A, ERO1B
ERVK-10, ERVK-11, ERVK-18, ERVK-19, ERVK-25, ERVK-6, ERVK-7, ERVK-8, ERVK-9, ESD, ETFDH, ETHE1, ETNK1, EXO5, EXOG, EXT1, EXT2, EXTL3, EYA1, EYA4, EZH2, F11, F13A1, F13B, F2RL1, FAAH2, FADS1, FADS2, FADS3, FAH, FAM20C, FAN1, FANCL, FAR1, FAR2, FARS2, FARSA, FARSB, FASN, FBH1, FBP1, FBP2, FBXW2, FCSK, FDFT1, FDPS, FDX1, FDXR, FECH, FEN1
FES, FGFR4, FGR, FH, FHIT, FKBP10, FKBP14, FLAD1, FMO1, FMO2, FMO3, FMO4, FMO5, FN3K, FN3KRP, FOLH1, FOLH1B, FPGS, FTCD, FTO, FTSJ1, FUCA1, FUCA2, FUT1, FUT2, FUT3, FUT6, FUT8, FXN, FXYD1, FXYD5, FXYD7, G2E3, G3BP1, G6PC1, G6PC2, G6PC3, G6PD, GAA, GAD1, GAD2, GAL3ST1, GAL3ST2, GAL3ST3, GAL3ST4, GALC, GALE, GALK1, GALM, GALNS
GALNT1, GALNT10, GALNT11, GALNT12, GALNT14, GALNT17, GALNT3, GALNT6, GALNT7, GALNT8, GALNT9, GALT, GANAB, GANC, GAPDH, GAPDHS, GARS1, GART, GAST, GATA4, GATM, GBA1, GBA2, GBA3, GBE1, GCAT, GCDH, GCH1, GCK, GCKR, GCLC, GCLM, GCNT1, GCNT2, GCNT3, GCNT4, GCSH, GDA, GDPD1, GDPD2, GFER, GFPT1, GFUS, GGCX, GGPS1, GGT1, GGT2P, GGT5, GGT6, GGT7
GGTA1, GGTLC2, GGTLC3, GK, GK2, GK3, GLA, GLB1, GLDC, GLMN, GLO1, GLRX, GLRX3, GLUD1, GLUD2, GLUL, GLYCTK, GM2A, GMDS, GMPPA, GMPPB, GMPR, GMPR2, GMPS, GNE, GNMT, GNPAT, GNPDA1, GNPDA2, GNPTAB, GNPTG, GNS, GOLPH3, GOT1, GOT2, GPAM, GPAT3, GPBAR1, GPD1, GPD1L, GPHN, GPI, GPLD1, GPN1, GPNMB, GPS2, GPT, GPT2, GPX3, GPX4
GPX5, GPX7, GRHL2, GRHPR, GRK1, GSR, GSTA1, GSTA2, GSTA3, GSTA4, GSTK1, GSTM1, GSTM2, GSTM3, GSTM4, GSTM5, GSTP1, GSTZ1, GUCA1A, GUCA2A, GUCA2B, GUCY1A1, GUCY1A2, GUCY2D, GUCY2F, GUK1, GUSB, GYG1, GYS1, GYS2, GZMB, H6PD, HAAO, HABP2, HACD1, HACD2, HACD3, HACD4, HACE1, HADH, HADHA, HADHB, HAGH, HAL, HARS1, HARS2, HAS2, HBB, HCCS, HCK
HDDC3, HECTD1, HECTD2, HECTD3, HECTD4, HECW2, HEMK2, HERC1, HERC2, HERC3, HERC4, HERC6, HERVK, HEXA, HEXB, HFM1, HGD, HGF, HGSNAT, HHAT, HIBADH, HIBCH, HIF1A, HIGD2A, HK1, HK2, HK3, HLCS, HLTF, HMBS, HMGCL, HMGCR, HMGCS1, HMGCS2, HMOX1, HMOX2, HNMT, HOGA1, HP, HPD, HPGD, HPGDS, HPRT1, HPSE, HPSE2, HS2ST1, HS3ST1, HS3ST2, HS3ST3A1, HS3ST3B1
HS3ST4, HS3ST5, HS3ST6, HS6ST1, HS6ST2, HS6ST3, HSCB, HSD11B1, HSD11B1L, HSD11B2, HSD17B10, HSD17B12, HSD17B3, HSD17B4, HSD17B7, HSD17B8, HSD3B1, HSD3B2, HSD3B7, HSPA5, HSPD1, HTRA1, HTRA2, HTRA4, HUWE1, HYAL1, HYAL3, IARS1, IARS2, ICMT, IDE, IDH1, IDH2, IDH3A, IDH3B, IDH3G, IDI1, IDO1, IDO2, IDS, IDUA, IFI30, IFIH1, IFNA10, IFNA13, IFNA14, IFNA16, IFNA17, IFNA21, IFNA4
IFNA5, IFNA6, IFNA7, IFNA8, IGF2R, IGHMBP2, ILVBL, IMMP2L, IMPA1, IMPDH1, IMPDH2, INMT, INPP1, INPP4A, INPP4B, INPP5B, INPP5E, INPP5K, INPPL1, INSR, IRAK3, IRAK4, ISCU, ISG15, ISYNA1, ITCH, ITK, ITPA, ITPK1, ITPKC, IVD, IWS1, IYD, JAZF1, JOSD1, JOSD2, KALRN, KARS1, KAT2B, KAT6A, KAT6B, KATNA1, KATNB1, KBTBD8, KCTD17, KDM4E, KDSR, KEAP1, KEL, KHK
KIF13A, KIF15, KIF20B, KIF23, KL, KLB, KLF10, KLK14, KLK4, KLK7, KLKB1, KMT2A, KMT2B, KMT2C, KMT2D, KMT5C, KRTCAP2, KYAT1, KYNU, L2HGDH, L3HYPDH, LACTB, LALBA, LANCL1, LARGE1, LARGE2, LARS1, LARS2, LCAT, LCLAT1, LCT, LCTL, LDHB, LDLR, LEO1, LFNG, LGALS13, LGMN, LIAS, LIG4, LIMK1, LIN28A, LIPA, LIPC, LIPE, LIPF, LIPG, LIPT1, LIPT2, LNX1
LONP1, LOX, LOXL1, LOXL3, LPCAT1, LPCAT2, LPCAT3, LPIN1, LPIN2, LPIN3, LPO, LRAT, LRRC51, LRRK2, LRSAM1, LSS, LTA4H, LTC4S, LTK, LYN, LYPLA2, LYRM7, LYZ, LYZL6, M6PR, MAEA, MAF, MAFK, MAGEA2B, MAGEA3, MAGEA6, MAGEB18, MAGEB2, MAGEC2, MAGED1, MAGED4, MAGEE1, MAGEF1, MAGEL2, MAK, MALT1, MAN1B1, MAN2B1, MANBA, MAOA, MAOB, MAP2K3, MAP3K1, MAP3K20, MAP3K7
MAP3K9, MAPK10, MAPK12, MAPK15, MAPKAPK3, MARCHF10, MARCHF11, MARCHF2, MARCHF3, MARCHF4, MARCHF6, MARCHF7, MARCHF8, MARCHF9, MARK1, MARS1, MARS2, MASP1, MASP2, MASTL, MAT1A, MAT2A, MAT2B, MBOAT1, MBOAT7, MBTPS2, MCCC1, MCCC2, MCEE, MCM2, MCM4, MCM5, MCM6, MCM7, MCM8, MCM9, MDH1, MDM2, ME1, ME2, ME3, MECR, MELK, MEPCE, MERTK, METAP1D, METTL3, MEX3C, MGAM, MGAT1
MGAT2, MGAT3, MGAT5, MGMT, MGST3, MIB1, MICAL1, MID1, MID1IP1, MID2, MINPP1, MIPEP, MITF, MKRN3, MLYCD, MMAA, MMAB, MMP11, MMP2, MMP25, MMP26, MMP28, MMP3, MMP7, MMP8, MMP9, MMUT, MOCOS, MOCS1, MOCS2, MOCS3, MOGAT2, MOGS, MORC2, MPI, MPO, MPST, MPV17L, MRI1, MSMO1, MSRA, MSRB1, MSRB3, MST1R, MT-CO1, MT-CO2, MT-CO3, MT-ND1, MT-ND2, MT-ND3
MT-ND4, MT-ND4L, MT-ND5, MT-ND6, MTAP, MTARC2, MTFMT, MTHFD1, MTHFD2, MTHFD2L, MTHFR, MTHFS, MTM1, MTMR2, MTOR, MTPAP, MTR, MTRR, MUC1, MUL1, MUSK, MUTYH, MVD, MVK, MYCBP2, MYLIP, MYLK, MYLK2, MYO3A, MYOG, Mgu, NAA10, NAA60, NAAA, NAALAD2, NAALADL1, NADK2, NAE1, NAGA, NAGK, NAGLU, NAGPA, NAGS, NANS, NAPEPLD, NARS1, NARS2, NAT1, NAT16, NAT2
NAT8L, NAXD, NAXE, NCF1, NCF4, NCOA1, NDFIP1, NDST1, NDST2, NDST3, NDST4, NDUFA1, NDUFA10, NDUFA11, NDUFA12, NDUFA13, NDUFA2, NDUFA3, NDUFA4, NDUFA5, NDUFA6, NDUFA7, NDUFA8, NDUFA9, NDUFAF2, NDUFAF7, NDUFB1, NDUFB10, NDUFB11, NDUFB2, NDUFB3, NDUFB4, NDUFB5, NDUFB6, NDUFB7, NDUFB8, NDUFB9, NDUFC1, NDUFC2, NDUFC2-KCTD14, NDUFS1, NDUFS2, NDUFS3, NDUFS4, NDUFS5, NDUFS6, NDUFS7, NDUFS8, NDUFV1, NDUFV2
NDUFV3, NEDD4, NEDD4L, NEDD8, NEIL1, NEIL2, NEIL3, NEK1, NEK2, NEK8, NEK9, NEU1, NEU2, NEU3, NEU4, NEURL2, NFS1, NGLY1, NHLRC1, NIT1, NME4, NME5, NME6, NME7, NMNAT1, NMNAT2, NMNAT3, NMRAL1, NMRK1, NNT, NOL3, NOLC1, NOSTRIN, NOX1, NOX3, NOX4, NOXA1, NPEPPS, NPL, NQO1, NQO2, NR1D1, NR3C1, NRM, NSD1, NSD2, NSD3, NSDHL, NSMCE1, NSMCE3
NSUN2, NT5C, NT5C2, NT5C3A, NT5E, NT5M, NTAN1, NTHL1, NTMT1, NTRK2, NTRK3, NUDT1, NUDT14, NUDT15, NUDT16, NUDT2, NUDT5, NUDT9, NUS1, OAS1, OAS2, OAS3, OAT, OAZ1, OAZ2, OAZ3, OBSCN, OCM, OCRL, ODC1, OGG1, OGT, OPA1, OPLAH, OSGEP, OST4, OSTC, OTC, OTUB2, OTUD1, OTUD3, OTUD4, OTUD5, OTUD6A, OTUD6B, OTUD7A, OTULIN, OXCT1, OXCT2, OXSM
P3H1, P3H2, P4HA1, P4HA2, P4HA3, P4HB, PADI1, PADI2, PADI3, PADI4, PADI6, PAF1, PAFAH1B1, PAFAH1B3, PAFAH2, PAH, PAICS, PAK1, PAK2, PAK3, PAM, PANK1, PANK2, PANK3, PANK4, PAPOLG, PAPSS1, PAPSS2, PARG, PARK7, PARN, PARP1, PARP3, PARP9, PARS2, PC, PCBD1, PCCA, PCCB, PCED1A, PCK1, PCK2, PCMT1, PCSK1, PCYT1A, PCYT2, PDE10A, PDE11A, PDE12, PDE1C
PDE3A, PDE5A, PDE6A, PDE6B, PDE6D, PDE6G, PDE6H, PDHA1, PDHB, PDK1, PDK3, PDP1, PDSS1, PDSS2, PEDS1, PEMT, PEPD, PEX7, PFAS, PFKFB1, PFKFB2, PFKFB3, PFKFB4, PFKL, PFKM, PFKP, PGA3, PGA4, PGA5, PGAM2, PGAM4, PGC, PGD, PGGT1B, PGK1, PGM1, PGM3, PHETA1, PHEX, PHF8, PHGDH, PHKA1, PHKA2, PHKB, PHKG1, PHKG2, PHOX2A, PHPT1, PHYH, PHYHD1
PHYKPL, PI4KA, PIBF1, PIF1, PIGA, PIGG, PIGK, PIGL, PIGP, PIGS, PIGT, PIGV, PIK3C2B, PIK3C3, PIK3R1, PIK3R5, PIKFYVE, PIN1, PINK1, PIP4K2A, PIP5K1C, PJA1, PKIA, PKIB, PKIG, PKLR, PKM, PLA2G10, PLA2G12A, PLA2G12B, PLA2G15, PLA2G1B, PLA2G2A, PLA2G3, PLA2G4A, PLA2G4B, PLA2G4C, PLA2G4D, PLA2G4E, PLA2G4F, PLA2G5, PLA2G6, PLA2G7, PLAAT1, PLAAT3, PLAT, PLAU, PLAUR, PLB1, PLCB1
PLCB2, PLCB3, PLCB4, PLCD1, PLCD3, PLCD4, PLCE1, PLCG2, PLCH1, PLCH2, PLCZ1, PLD1, PLD2, PLD3, PLK1, PLK4, PLOD1, PLOD2, PLOD3, PLPP1, PLPPR4, PMM2, PMPCA, PMVK, PNKP, PNLIP, PNMT, PNP, PNPLA2, PNPLA3, PNPLA4, PNPLA6, PNPLA8, PNPO, PNPT1, PNRC2, POFUT1, POGLUT1, POLD1, POLE, POLG, POLG2, POLH, POLK, POLQ, POLR1A, POLR1B, POLR2H, POLR3A, POLR3B
POMC, POMGNT2, POMK, POMT1, POMT2, PON1, POP1, POR, POU4F2, PPA1, PPA2, PPARA, PPAT, PPCDC, PPCS, PPIB, PPIP5K1, PPM1A, PPM1B, PPM1D, PPM1K, PPME1, PPOX, PPP1CB, PPP1R18, PPP1R3B, PPP2CA, PPP2CB, PPP2R1A, PPP2R1B, PPP2R2A, PPP2R2B, PPP2R2C, PPP2R2D, PPP2R3A, PPP2R3B, PPP2R5A, PPP2R5B, PPP2R5C, PPP2R5D, PPP2R5E, PPP3CA, PPT1, PRAG1, PRCP, PRDM6, PRDX1, PRDX2, PRDX4, PRDX5
PRDX6, PREPL, PRIM2, PRKAA1, PRKAA2, PRKAB1, PRKAB2, PRKACA, PRKACG, PRKAG1, PRKAG2, PRKAG3, PRKCD, PRKCG, PRKCH, PRKCSH, PRKD1, PRKD3, PRKDC, PRKG1, PRKN, PRKX, PRMT1, PRMT3, PRMT5, PRMT7, PRODH, PRODH2, PRPS1, PRPS1L1, PRPSAP2, PRSS1, PRSS12, PRSS2, PRSS22, PRSS3, PRSS37, PRSS56, PRSS8, PRTN3, PRUNE1, PSAP, PSAT1, PSEN1, PSEN2, PSG1, PSPH, PTDSS1, PTDSS2, PTEN
PTGES3, PTGIS, PTGR1, PTGR2, PTGS1, PTGS2, PTK2, PTPN11, PTPN14, PTPN22, PTPRF, PTPRN, PTPRN2, PTPRO, PTRH2, PTRHD1, PTS, PUS1, PUS10, PUS3, PXDN, PYCR1, PYCR2, PYCR3, PYGB, PYGL, PYGM, PZP, QARS1, QDPR, QPCT, QPRT, QRSL1, QTRT1, QTRT2, RAB32, RAB33B, RAB38, RAB9A, RABGGTB, RAD18, RAG1, RANBP2, RARS1, RARS2, RASSF9, RBCK1, RBL1, RBL2, RBP3
RBX1, RC3H1, RC3H2, RCE1, RDH11, RDH12, RDH13, RDH5, RECK, RECQL, REN, RENBP, RFK, RFT1, RFWD3, RGN, RHBDF2, RHOH, RIGI, RIPK3, RIPK4, RLIM, RMND5A, RMND5B, RNASEH1, RNASEH2A, RNF111, RNF125, RNF135, RNF139, RNF14, RNF144A, RNF144B, RNF145, RNF146, RNF167, RNF168, RNF170, RNF181, RNF185, RNF19A, RNF19B, RNF2, RNF20, RNF213, RNF216, RNF217, RNF25, RNF38, RNF40
RNF43, RNF5, RNF6, RNF7, RNF8, RNGTT, RNLS, ROR1, ROR2, ROS1, RPAP1, RPAP3, RPIA, RPN1, RPN2, RPS6KA3, RPS6KB1, RRM1, RRM2B, RRP8, RSAD2, RTCA, RTEL1, RTF1, RTN3, RUNX1T1, RWDD3, S100A8, S100A9, SAE1, SAMHD1, SARDH, SARS1, SARS2, SAT1, SAT2, SATB1, SATB2, SC5D, SCD, SCP2, SCYL1, SDE2, SDHAF1, SDHAF2, SDHAF3, SDHAF4, SDHB, SDHC, SDS
SEC14L2, SELENBP1, SELENOT, SENP2, SEPHS1, SEPHS2, SEPSECS, SERPINA4, SERPINA5, SERPINB4, SETD2, SETMAR, SGK1, SGMS2, SGPL1, SGSH, SGSM2, SHMT1, SHMT2, SHPK, SI, SIAE, SIAH1, SIAH2, SIK1, SIRT1, SIRT2, SIRT4, SIRT6, SKIC8, SLC11A1, SLC25A31, SLC27A2, SLC30A10, SLC30A5, SLC30A7, SLC35G5, SLC39A10, SLC39A12, SLC39A5, SLC39A6, SLC4A1, SLPI, SMARCA5, SMARCAD1, SMARCAL1, SMOX, SMPD1, SMURF2, SNRNP200
SNX1, SNX5, SNX6, SOAT2, SOD1, SOD2, SOD3, SPAM1, SPAST, SPEG, SPG7, SPIDR, SPPL2B, SPPL3, SPR, SPTLC1, SPTLC2, SQLE, SRD5A3, SRGN, SRM, SRR, ST14, ST3GAL3, ST3GAL4, ST3GAL5, ST3GAL6, STAMBP, STK10, STK11, STK25, STK36, STK4, STN1, STRA6, STRADA, STS, STT3A, STT3B, STUB1, SUCLA2, SUCLG1, SUCLG2, SUGCT, SULF1, SULT1A1, SULT1A2, SULT1A3, SULT1A4, SULT1B1
SULT1C2, SULT1C4, SULT1E1, SULT2B1, SUMF1, SUMF2, SUMO1, SUMO2, SUMO3, SUMO4, SUOX, SUPT4H1, SUPT5H, SUPT6H, SUV39H1, SYNJ1, TAF1, TALDO1, TARS2, TAT, TBCK, TBK1, TBXAS1, TCOF1, TDG, TDO2, TDP1, TDP2, TDRD9, TECR, TERF2, TERT, TET1, TET2, TEX14, TFR2, TFRC, TGDS, TGFBR1, TGFBR2, TGM1, TGM2, TGM3, TGM5, TGM6, TGM7, TGS1, TH, THNSL2, THTPA
TIGAR, TK1, TK2, TKFC, TKT, TLL1, TMEM129, TMEM258, TMEM86B, TMLHE, TMPRSS15, TMPRSS3, TMPRSS5, TMPRSS6, TNFAIP3, TNIK, TNNI3K, TOMT, TOP1, TOP1MT, TOP2A, TOP2B, TOP3A, TOP3B, TOPORS, TP53I3, TP53RK, TPI1, TPK1, TPMT, TPO, TPP1, TRAF3, TRAF6, TRAIP, TRDMT1, TREH, TREX1, TRIM2, TRIM21, TRIM24, TRIM27, TRIM32, TRIM33, TRIM36, TRIM37, TRIM5, TRIM62, TRIM9, TRIO
TRMT1, TRMT10A, TRMT10C, TRMT13, TRMT5, TRMU, TRNT1, TRPM6, TRPM7, TRUB2, TSEN2, TSEN34, TSFM, TSG101, TST, TTBK2, TTL, TTN, TUT1, TWNK, TYK2, TYMS, TYR, TYRP1, UBA1, UBA2, UBA3, UBA5, UBA6, UBA7, UBE2A, UBE2B, UBE2C, UBE2D1, UBE2D2, UBE2D3, UBE2D4, UBE2DNL, UBE2E1, UBE2E2, UBE2E3, UBE2F, UBE2G1, UBE2G2, UBE2H, UBE2I, UBE2J1, UBE2J2, UBE2K, UBE2L3
UBE2L5, UBE2L6, UBE2M, UBE2N, UBE2NL, UBE2O, UBE2Q1, UBE2Q2, UBE2QL1, UBE2R2, UBE2S, UBE2T, UBE2U, UBE2V1, UBE2V2, UBE2W, UBE2Z, UBE3A, UBE3B, UBE3C, UBE3D, UBE4B, UBIAD1, UBOX5, UBR1, UBTD1, UCHL1, UCHL3, UCHL5, UCK1, UEVLD, UFC1, UFM1, UFSP2, UGCG, UGDH, UGP2, UGT1A1, UGT1A10, UGT1A3, UGT1A4, UGT1A5, UGT1A6, UGT1A7, UGT1A8, UGT1A9, UGT2A1, UGT2B17, UGT2B28, UHRF1
UHRF2, ULK4, UMPS, UNG, UPB1, UPP1, UPRT, UQCRC2, UROC1, UROD, USP1, USP10, USP11, USP12, USP14, USP15, USP16, USP17L1, USP17L10, USP17L11, USP17L12, USP17L13, USP17L15, USP17L17, USP17L18, USP17L19, USP17L2, USP17L20, USP17L21, USP17L22, USP17L24, USP17L3, USP17L5, USP17L6P, USP18, USP19, USP2, USP20, USP24, USP25, USP26, USP27X, USP30, USP33, USP35, USP38, USP4, USP40, USP42, USP44
USP46, USP48, USP6, USP7, USP8, USP9X, USP9Y, UVSSA, UXS1, VAMP8, VARS2, VCP, VCPIP1, VKORC1, VKORC1L1, VMA12, VMA22, VPS26A, VPS35, VPS4A, VPS4B, VRK1, VTA1, WARS1, WARS2, WDR20, WDR48, WIPI1, WNK1, WNK4, WRN, WWP1, WWP2, XBP1, XDH, XIAP, XPNPEP2, XPNPEP3, XRCC6, XYLB, XYLT1, XYLT2, YARS1, YARS2, YME1L1, YOD1, ZAP70, ZDHHC15, ZDHHC9, ZMPSTE24
ZMYND15, ZNF202, ZNF224, ZNRF2, ZRANB3, ZSWIM2, ZUP1

Category: ENZYME